Role of peroxisome-proliferator-activated receptor B/D (PPARB/D) in gastrointestinal tract function and disease
Role of peroxisome-proliferator-activated receptor β/δ (PPARβ/δ) in gastrointestinal tract function and disease. Jeffrey M. Peters, et al. Clin Sci (Lond). ;115(4):107-127. PMC2705117, Figure 3

(A) Ligand activation of PPARβ/δ potentiates colon cancer. In this model, PPARβ/δ is a downstream target of the APC/β-catenin/Tcf4 pathway and, through unknown target genes, leads to enhanced cell proliferation. COX-2-derived prostacyclin (PGI2) may be an endogenous ligand for PPARβ/δ in this model, and inhibition of COX2 by NSAIDs may prevent activation of PPARβ/δ and unknown target genes. Alternatively, there is also evidence that NSAIDs may inhibit PPARβ/δ expression leading to reduced anti-apoptotic activity mediated through ill-defined mechanisms. ?, pathways of uncertainty. PGIS, prostaglandin I2 synthase. (B) Ligand activation of PPARβ/δ attenuates colon cancer. In this model, ligand activation of PPARβ/δ leads to the induction of well-characterized target genes, including FABP and ADRP, that are associated with terminal differentiation and probably other unidentified target genes that participate. PPARβ/δ can also interfere with NF-κB and AP1 signalling, causing anti-inflammatory activities. The induction of terminal differentiation and anti-inflammatory activities are associated with inhibition of cell proliferation. RXRα, retinoid X receptor α.

Candidate Homo sapiens genes, from OCR of the figure and alias matching: CCND1, APC, RXRA, MT-CO2, ANGPTL4
